Ortholog: glucokinase regulatory protein
KEGG ortholog K28124
Symbol: GCKR

[Functional classification]
KEGG Orthology (KO) > Not Included in Pathway or Brite > Unclassified: signaling and cellular processes > Others

[Genes in model organisms]
Homo sapiens (human): GCKR
Mus musculus (house mouse): Gckr
Rattus norvegicus (rat): Gckr
Danio rerio (zebrafish): gckr

[Cross-references]
GO: 0141089 0070095

[References]
Choi JM et al. Molecular basis for the role of glucokinase regulatory protein as the allosteric switch for glucokinase. Proc Natl Acad Sci U S A 110:10171-6 (2013) PMID:23733961
